Understanding the Role of Estrogen Receptor Status in PRODH/POX-Dependent Apoptosis/Survival in Breast Cancer Cells
Understanding the Role of Estrogen Receptor Status in PRODH/POX-Dependent Apoptosis/Survival in Breast Cancer Cells. Sylwia Lewoniewska, et al. Biology (Basel). 2021 Dec;10(12):1314. PMC8698543, F4

Complex regulatory mechanisms linking proline cycle, urea cycle, TCA cycle, pentose–phosphate pathway and collagen metabolism to PRODH/POX-dependent apoptosis/survival. X-Pro—amino acid-proline; PRO—proline; X—amino acid; PRODH/POX—proline dehydrogenase/proline oxidase; P5C—pyrroline-5-carboxylate; ROS—reactive oxygen species; ATP—adenosine triphosphate; GLU—glutamate; GLUT—glutamine; PPP—Pentose-Phosphate Pathway; P5CR—P5C reductase; HIF-1α—Hypoxia inducible factor 1α; TCA-cycle—The tricarboxylic acid cycle, also known as the Krebs or citric acid cycle; α-KG—α-ketoglutaric acid; ORN—ornithine; p53—TP53 or tumor protein; AMPK—AMP-activated protein kinase; PPAR γ—peroxisome proliferator activated receptor.

Automatic matches of the figure's words to Homo sapiens gene names (unchecked): SLC2A1, PYCR1, PRODH, ATP8A2, MYC, MIR23B, PRKAA1, PRKAA2, PRKAB1, PRKAB2, PRKAG1, PRKAG2, PRKAG3, HIF1A, TP53, TP63, TP73, COL6A1, COL6A2, COL6A3, COL6A5, COL6A6, COL7A1, COL8A1, COL8A2, COL9A1, COL9A2, COL9A3, COL10A1, COL11A1, COL11A2, COL12A1, COL13A1, COL14A1, COL15A1, COL16A1, COL17A1, COL18A1, COL19A1, COL20A1, COL21A1, COL22A1, COL23A1, COL24A1, COL25A1, COL26A1, COL27A1, COL28A1, COL1A1, COL1A2, COL4A1, COL4A2, COL4A3, COL4A4, COL4A5, COL4A6, COL5A1, COL5A2, COL5A3, PEPD
